Pathway figure: Calcium/calcineurin pathway based on C
Paper: Signaling Pathways Regulating Dimorphism in Medically Relevant Fungal Species. Uriel Ramírez-Sotelo, et al. Pathogens. 2025 Apr;14(4). PMC12030348, F2
Automatic matches of the figure's words to Homo sapiens gene names (unchecked): HSP90AA1, HSP90B1, TRAP1, HSP90AB1, PPP3R1, ERCC8, CSH1, HSPA9

Caption: Calcium/calcineurin pathway based on C. albicans. The activation of this cascade occurs when the extracellular calcium stimulus is detected by the Cch1-Mid1 channel, which is activated and begins to introduce Ca2+ into the cell. Ca2+ accumulates in the cytoplasm, and CaM is activated when the Ca2+ concentration increases. Subsequently, CaN is activated by CaM, and then, Crz1 is dephosphorylated by CaN. The suggested inhibitors, at least in C. albicans, for CaN are FK506, Hsp90, and CsA [88,89,90]. Once the transcription factor Crz1 is active, it alters the transcription of the genes FKS2, CEK1, BMT3, CCH1, PMC1, and ERG26. Figure created with Biorender.com
